Category: Gait, Frontal
Organism: Homo sapiens
Source: DisGeNet, disease

Members (3):
1. L1CAM, SOD1, TTC19